Relations between molecules in a Homo sapiens pathway from INOH.
These relations were computed from reaction records, so a cited paper may support only one of the underlying steps. Where INOH names a whole class, such as kinases, every member is listed, tested or not.

- Each of Acetoacetic acid, acetyl-CoA is consumed under control of HMGCL.
- (3S)-3-hydroxy-3-methylglutaryl-CoA is consumed under control of HMGCL [PMID 8440722, 11111079, 11129331].
- Each of Acetoacetic acid, acetyl-CoA is used to produce (3S)-3-hydroxy-3-methylglutaryl-CoA.
- (3S)-3-hydroxy-3-methylglutaryl-CoA is used to produce Acetoacetic acid, acetyl-CoA.
- HMGCL controls production of (3S)-3-hydroxy-3-methylglutaryl-CoA, Acetoacetic acid, acetyl-CoA.
- Acetoacetic acid reacts with acetyl-CoA.

Genes (1): HMGCL
Small molecules (3): (3S)-3-hydroxy-3-methylglutaryl-CoA; Acetoacetic acid; acetyl-CoA

Pathway: (S)-3-Hydroxy-3-methyl-glutaryl-CoA = Acetyl-CoA + Acetoacetic acid ( Valine,Leucine and Isoleucine degradation )